Organism: Staphylococcus aureus (strain Newman)

Sub-pathway: L-isoleucine from 2-oxobutanoate
Step 2 of 4: Ketol-acid reductoisomerase (NADP(+)), gene ilvC (NWMN_1962), UniProt A6QIQ2, EC 1.1.1.86
  (2R)-2,3-dihydroxy-3-methylbutanoate + NADP(+) = (2S)-2-acetolactate + NADPH + H(+) [RHEA:22068]
  (2R,3R)-2,3-dihydroxy-3-methylpentanoate + NADP(+) = (S)-2-ethyl-2-hydroxy-3-oxobutanoate + NADPH + H(+) [RHEA:13493]
  Cofactors: Mg(2+)
  Evidence for the pathway: by sequence model
Step 3 of 4: Dihydroxy-acid dehydratase, gene ilvD (NWMN_1960), UniProt A6QIQ0, EC 4.2.1.9
  (2R)-2,3-dihydroxy-3-methylbutanoate => 3-methyl-2-oxobutanoate + H2O [RHEA:24809]
  (2R,3R)-2,3-dihydroxy-3-methylpentanoate => (S)-3-methyl-2-oxopentanoate + H2O [RHEA:27694]
  Cofactors: [2Fe-2S] cluster, Mg(2+)
  Evidence for the pathway: by sequence model

Pathway: L-isoleucine biosynthesis (amino-acid biosynthesis) in Staphylococcus aureus (strain Newman).
